STAT1/STAT3 complex
Organism: Homo sapiens
Complex Portal accession: CPX-6041
Also called: STAT1-APRF complex
Assembly: Heterodimer

Signal transducer and transcription activator that mediates cellular responses to interleukins and other growth factors. It mediates the response to IL6 (P05231) and IL27 (Q8NEV9, Q14213).

Properties: Tyrosine phosphorylation enhances phosphor-Tyr:SH2 domain interactions and DNA-binding affinity.

Gene Ontology: RNA polymerase II transcription regulatory region sequence-specific DNA binding (GO:0000977); positive regulation of transcription by RNA polymerase II (GO:0045944); DNA-binding transcription factor activity (GO:0003700); RNA polymerase II transcription regulator complex (GO:0090575); receptor signaling pathway via JAK-STAT (GO:0007259)

Components:
1. STAT3 (Signal transducer and activator of transcription 3, UniProt P40763), 1 copy
2. STAT1 (Signal transducer and activator of transcription 1-alpha/beta, UniProt P42224), 1 copy

Reactome: R-HSA-8980551, R-HSA-8985949, R-HSA-8985942, R-HSA-1112555, R-HSA-1112590
Evidence: physical interaction evidence used in manual assertion (ECO:0000353); intact:EBI-8681898
References: PMID 24058793, PMID 8662591